Acetylcysteine
Cavia, Comparative Toxicogenomics Database, MeSH D000111

Interactions in context:
- [alpha-Tocopherol co-treated with delta-tocopherol co-treated with gamma-Tocopherol co-treated with Acetylcysteine] inhibits the reaction [2-chloroethyl ethyl sulfide results in increased expression of ATF2 protein] (PMID 19464336)
- [alpha-Tocopherol co-treated with gamma-Tocopherol co-treated with delta-tocopherol co-treated with Acetylcysteine] inhibits the reaction [2-chloroethyl ethyl sulfide results in increased expression of CCND1 protein] (PMID 19464336)
- [alpha-Tocopherol co-treated with delta-tocopherol co-treated with gamma-Tocopherol co-treated with Acetylcysteine] inhibits the reaction [2-chloroethyl ethyl sulfide results in increased activity of and results in increased expression of FOS protein] (PMID 19464336)
- [alpha-Tocopherol co-treated with delta-tocopherol co-treated with gamma-Tocopherol co-treated with Acetylcysteine] inhibits the reaction [2-chloroethyl ethyl sulfide results in increased activity of and results in increased expression of FOSB protein] (PMID 19464336)
- [alpha-Tocopherol co-treated with delta-tocopherol co-treated with gamma-Tocopherol co-treated with Acetylcysteine] inhibits the reaction [2-chloroethyl ethyl sulfide results in increased activity of and results in increased expression of FOSL1 protein] (PMID 19464336)
- [alpha-Tocopherol co-treated with delta-tocopherol co-treated with gamma-Tocopherol co-treated with Acetylcysteine] inhibits the reaction [2-chloroethyl ethyl sulfide affects the activity of and results in increased expression of FOSL2 protein] (PMID 19464336)
- [alpha-Tocopherol co-treated with delta-tocopherol co-treated with gamma-Tocopherol co-treated with Acetylcysteine] inhibits the reaction [2-chloroethyl ethyl sulfide results in increased activity of JUN protein modified form] (PMID 19464336)
- [alpha-Tocopherol co-treated with delta-tocopherol co-treated with gamma-Tocopherol co-treated with Acetylcysteine] inhibits the reaction [2-chloroethyl ethyl sulfide results in increased expression of JUN protein] (PMID 19464336)
- [alpha-Tocopherol co-treated with delta-tocopherol co-treated with gamma-Tocopherol co-treated with Acetylcysteine] inhibits the reaction [2-chloroethyl ethyl sulfide results in increased activity of and results in increased expression of JUNB protein] (PMID 19464336)
- [alpha-Tocopherol co-treated with delta-tocopherol co-treated with gamma-Tocopherol co-treated with Acetylcysteine] inhibits the reaction [2-chloroethyl ethyl sulfide results in increased activity of and results in increased expression of JUND protein] (PMID 19464336)
- [alpha-Tocopherol co-treated with gamma-Tocopherol co-treated with delta-tocopherol co-treated with Acetylcysteine] inhibits the reaction [2-chloroethyl ethyl sulfide results in increased expression of MAPK1 protein] (PMID 19464336)
- [alpha-Tocopherol co-treated with gamma-Tocopherol co-treated with delta-tocopherol co-treated with Acetylcysteine] inhibits the reaction [2-chloroethyl ethyl sulfide results in increased expression of MAPK3 protein] (PMID 19464336)
- [alpha-Tocopherol co-treated with gamma-Tocopherol co-treated with delta-tocopherol co-treated with Acetylcysteine] inhibits the reaction [2-chloroethyl ethyl sulfide results in increased expression of PCNA protein] (PMID 19464336)
- [alpha-Tocopherol co-treated with gamma-Tocopherol co-treated with delta-tocopherol co-treated with Acetylcysteine] inhibits the reaction [2-chloroethyl ethyl sulfide results in increased expression of TNF protein] (PMID 19464336)
